Left side:
- 5beta-cholestane-3alpha,7alpha,12alpha-triol [5β-cholestane-3α,7α,12α-triol]: CHEBI:16496; formula C27H48O3, charge 0; SMILES CC(C)CCC[C@@H](C)[C@H]1CC[C@H]2[C@@H]3[C@H](O)C[C@@H]4C[C@H](O)CC[C@]4(C)[C@H]3C[C@H](O)[C@]12C
- reduced [NADPH--hemoprotein reductase]: GENERIC:11964; reactive part FMNH2 (CHEBI:57618)
- O2 [dioxygen]: CHEBI:15379; formula O2, charge 0; SMILES O=O
Right side:
- 5beta-cholestane-3alpha,7alpha,12alpha,25-tetrol [5β-cholestane-3α,7α,12α,25-tetrol]: CHEBI:169973; formula C27H48O4, charge 0; SMILES C[C@H](CCCC(C)(C)O)[C@H]1CC[C@H]2[C@@H]3[C@H](O)C[C@@H]4C[C@H](O)CC[C@]4(C)[C@H]3C[C@H](O)[C@]12C
- oxidized [NADPH--hemoprotein reductase]: GENERIC:11965; reactive part FMN (CHEBI:58210)
- H2O [water]: CHEBI:15377; formula H2O, charge 0; SMILES O
- H(+) [hydron]: CHEBI:15378; formula H, charge 1; SMILES [H+]
Reaction SMILES (left to right): [H][C@@]12C[C@H](O)CC[C@]1(C)[C@@]1([H])C[C@H](O)[C@@]3(C)[C@@]([H])(CC[C@]3([H])[C@H](C)CCCC(C)C)[C@]1([H])[C@H](O)C2.CC1=C(C)C=C2C(=C1)NC1=C(NC(=O)NC1=O)N2C[C@H](O)[C@H](O)[C@H](O)COP(=O)([O-])[O-].O=O>>[H][C@@]12C[C@H](O)CC[C@]1(C)[C@@]1([H])C[C@H](O)[C@@]3(C)[C@@]([H])(CC[C@]3([H])[C@H](C)CCCC(C)(C)O)[C@]1([H])[C@H](O)C2.CC1=C(C)C=C2C(=C1)/N=C1/C(=O)[N-]C(=O)N=C1N2C[C@H](O)[C@H](O)[C@H](O)COP(=O)([O-])[O-].[H]O[H].[H+]
Status: approved, chemically balanced.

Enzymes curated in Swiss-Prot (1 proteins, 1 organisms):
- Sus scrofa (Pig): CYP2D25, Vitamin D(3) 25-hydroxylase (O46658; experimental; PMID:1445236, PMID:2169238)

Literature: PMID:2169238

These participants make up RHEA:67396: 5beta-cholestane-3alpha,7alpha,12alpha-triol + reduced [NADPH--hemoprotein reductase] + O2 = 5beta-cholestane-3alpha,7alpha,12alpha,25-tetrol + oxidized [NADPH--hemoprotein reductase] + H2O + H(+)
